Reaction catalysed:
- (2S)-3-sulfolactaldehyde + NADP(+) + H2O = (2S)-3-sulfolactate + NADPH + 2 H(+)
- (2S)-3-sulfolactaldehyde + NAD(+) + H2O = (2S)-3-sulfolactate + NADH + 2 H(+)
Rhea reactions: (2S)-3-sulfolactaldehyde + NADP(+) + H2O = (2S)-3-sulfolactate + NADPH + 2 H(+) (RHEA:47928); (2S)-3-sulfolactaldehyde + NAD(+) + H2O = (2S)-3-sulfolactate + NADH + 2 H(+) (RHEA:47932)

Swiss-Prot proteins (3 in 3 organisms):
- Priestia aryabhattai (Bacillus aryabhattai): sftD (A0A7W3RCJ3)
- Priestia megaterium (strain ATCC 12872 / QMB1551) (Bacillus megaterium): slaB (D5E1S7)
- Pseudomonas putida (Arthrobacter siderocapsulatus): PpSQ1_00395 (P0DOV9)

This is EC 1.2.1.97, 3-sulfolactaldehyde dehydrogenase.
Other names: SLA dehydrogenase
Class: Oxidoreductases (EC 1.-.-.-) > Acting on the aldehyde or oxo group of donors (EC 1.2.-.-) > With NAD(+) or NADP(+) as acceptor (EC 1.2.1.-)
Comments:
- The enzyme, characterized from the bacterium Pseudomonas putida SQ1, participates in a sulfoquinovose degradation pathway.
- Also acts on succinate semialdehyde.
